ADAMTS13: innate immunity interactions
Curated in InnateDB. Organism: Homo sapiens.

- Cleavage reaction involving VWF and ADAMTS13 (protein cleavage; ADAMTS13 as enzyme, VWF as enzyme target). protease assay, PMID 18577516